SHE2 (SGD:S000001613)
Organism: Saccharomyces cerevisiae S288C
Type: Gene Ontology causal activity model

Annotated activities:
- SHE2 has lipid binding [direct assay: PMID 24056370]
- SHE2 has mRNA binding [direct assay: PMID 11101531]
- SHE2 acts in mating type switching [mutant phenotype: PMID 8625407]
- SHE2 acts in intracellular mRNA localization [direct assay: PMID 11032818, PMID 24056370]
- SHE2 acts in intracellular mRNA localization (input ASH1) [mutant phenotype: PMID 28092367]
- SHE2 acts causally upstream of or within intracellular mRNA localization (transports or maintains localisation of CLB2; ends in cellular bud) [mutant phenotype: PMID 41298462]
- SHE2 has sequence-specific mRNA binding [direct assay: PMID 28092367]
Other statements:
- SHE2 (located in cellular bud tip) [direct assay: PMID 11032818]
- SHE2 (located in cytoplasm) [direct assay: PMID 8625407]
- SHE2 (located in cytosol) [high throughput direct assay: PMID 26928762]